A KEGG ortholog group

## Functional classification
* KEGG Orthology (KO) > Brite Hierarchies > Protein families: genetic information processing > Ribosome biogenesis
* Enzymes > 5. Isomerases > 5.6  Isomerases altering macromolecular conformation > 5.6.2  Enzymes altering nucleic acid conformation > 5.6.2.7  DEAD-box RNA helicase
* Ribosome biogenesis > Eukaryotic type > Pre-60S particles > Helicases

This ortholog is ATP-dependent RNA helicase DDX51/DBP6.
KEGG ortholog K14807
Symbol: DDX51, DBP6
EC: 5.6.2.7

## Genes in model organisms
* Homo sapiens (human): DDX51
* Mus musculus (house mouse): Ddx51
* Drosophila melanogaster (fruit fly): Dbp73D
* Caenorhabditis elegans (nematode): ZK686.2
* Saccharomyces cerevisiae (budding yeast): DBP6
* Arabidopsis thaliana (thale cress): RH1
* Rattus norvegicus (rat): Ddx51
* Danio rerio (zebrafish): ddx51
* Schizosaccharomyces pombe (fission yeast): dbp6
* Oryza sativa japonica (Japanese rice): 4331005

## Cross-references
* COG: COG0513
* GO: 0003724

## References
* de la Cruz J et al. The putative RNA helicase Dbp6p functionally interacts with Rpl3p, Nop8p and the novel trans-acting Factor Rsa3p during biogenesis of 60S ribosomal subunits in Saccharomyces cerevisiae. Genetics 166:1687-99 (2004) doi:10.1534/genetics.166.4.1687
* Bernstein KA et al. Comprehensive mutational analysis of yeast DEXD/H box RNA helicases involved in large ribosomal subunit biogenesis. Mol Cell Biol 26:1195-208 (2006) doi:10.1128/MCB.26.4.1195-1208.2006
